SynGO synapse annotation of Cacna1e
Organism: Mus musculus
Type: Gene Ontology causal activity model
Rationale: Serial section analysis of electron microscopic images from the hippocampal CA1 showed Cav2.3 to be predominantly presynaptic in the interpeduncular nucleus but mainly expressed postsynaptically in other brain regions. Cav2.3 immunogold particles were observed primarily in the extrasynaptic plasma membrane and occasionally over the presynaptic active zone. The following characteristics were used to identify presynaptic terminals: synaptic vesicle accumulation, presence of presynaptic specializations, and rigid alignment of presynaptic membrane to its postsynaptic partner. Synapses were identified based on postsynaptic thickening and electron dense materials in the synaptic cleft.. Experimental description: In this study, 2-3-month-old adult male C57BL/6 mice (n = 10), and age-matched, sex-matched Cav2.3 knock-out (KO) mice (n = 7) and postnatal day 20 rats (n = 2) were used. 25/4/2017 Pim - rats only used in Fig.6 not used for this annotation.
Gene products: Cacna1e

Annotated activities:
1. activity of Cacna1e [electron microscopy, immunodetection assay: PMID 23015445]
   occurs in: presynaptic membrane (part of hippocampal formation) [PMID 23015445]
2. activity of Cacna1e [electron microscopy, immunodetection assay: PMID 23015445]
   occurs in: presynaptic membrane (part of midbrain) [PMID 23015445]